3-oxo-(11Z,14Z,17Z,20Z)-hexacosatetraenoyl-CoA + NADPH + H(+) = (3R)-hydroxy-(11Z,14Z,17Z,20Z)-hexacosatetraenoyl-CoA + NADP(+)
Rhea reaction RHEA:39335

Participants:
- 3-oxo-(11Z,14Z,17Z,20Z)-hexacosatetraenoyl-CoA [(11Z,14Z,17Z,20Z)-3-oxohexacosatetraenoyl-CoA(4−)]: CHEBI:76419; formula C47H72N7O18P3S, charge -4; SMILES CCCCC/C=C\C/C=C\C/C=C\C/C=C\CCCCCCCC(=O)CC(=O)SCCNC(=O)CCNC(=O)[C@H](O)C(C)(C)COP(=O)([O-])OP(=O)([O-])OC[C@H]1O[C@@H](n2cnc3c(N)ncnc32)[C@H](O)[C@@H]1OP(=O)([O-])[O-]
- NADPH [NADPH(4−)]: CHEBI:57783; formula C21H26N7O17P3, charge -4; SMILES NC(=O)C1=CN([C@@H]2O[C@H](COP(=O)([O-])OP(=O)([O-])OC[C@H]3O[C@@H](n4cnc5c(N)ncnc54)[C@H](OP(=O)([O-])[O-])[C@@H]3O)[C@@H](O)[C@H]2O)C=CC1
- H(+) [hydron]: CHEBI:15378; formula H, charge 1; SMILES [H+]
- (3R)-hydroxy-(11Z,14Z,17Z,20Z)-hexacosatetraenoyl-CoA [(3R,11Z,14Z,17Z,20Z)-3-hydroxyhexacosatetraenoyl-CoA(4−)]: CHEBI:76420; formula C47H74N7O18P3S, charge -4; SMILES CCCCC/C=C\C/C=C\C/C=C\C/C=C\CCCCCCC[C@@H](O)CC(=O)SCCNC(=O)CCNC(=O)[C@H](O)C(C)(C)COP(=O)([O-])OP(=O)([O-])OC[C@H]1O[C@@H](n2cnc3c(N)ncnc32)[C@H](O)[C@@H]1OP(=O)([O-])[O-]
- NADP(+) [NADP(3−)]: CHEBI:58349; formula C21H25N7O17P3, charge -3; SMILES NC(=O)c1ccc[n+]([C@@H]2O[C@H](COP(=O)([O-])OP(=O)([O-])OC[C@H]3O[C@@H](n4cnc5c(N)ncnc54)[C@H](OP(=O)([O-])[O-])[C@@H]3O)[C@@H](O)[C@H]2O)c1
Reaction SMILES (left to right): CCCCC/C=C\C/C=C\C/C=C\C/C=C\CCCCCCCC(=O)CC(=O)SCCNC(=O)CCNC(=O)[C@H](O)C(C)(C)COP(=O)([O-])OP(=O)([O-])OC[C@H]1O[C@@H](N2C=NC3=C2N=CN=C3N)[C@H](O)[C@@H]1OP(=O)([O-])[O-].NC(=O)C1=CN([C@@H]2O[C@H](COP(=O)([O-])OP(=O)([O-])OC[C@H]3O[C@@H](N4C=NC5=C4N=CN=C5N)[C@H](OP(=O)([O-])[O-])[C@@H]3O)[C@@H](O)[C@H]2O)C=CC1.[H+]>>CCCCC/C=C\C/C=C\C/C=C\C/C=C\CCCCCCC[C@@H](O)CC(=O)SCCNC(=O)CCNC(=O)[C@H](O)C(C)(C)COP(=O)([O-])OP(=O)([O-])OC[C@H]1O[C@@H](N2C=NC3=C2N=CN=C3N)[C@H](O)[C@@H]1OP(=O)([O-])[O-].NC(=O)C1=CC=C[N+]([C@@H]2O[C@H](COP(=O)([O-])OP(=O)([O-])OC[C@H]3O[C@@H](N4C=NC5=C4N=CN=C5N)[C@H](OP(=O)([O-])[O-])[C@@H]3O)[C@@H](O)[C@H]2O)=C1
Status: approved, chemically balanced.
Gene Ontology function: GO:0018454 acetoacetyl-CoA reductase activity
Specific form of: a very-long-chain (3R)-3-hydroxyacyl-CoA + NADP(+) = a very-long-chain 3-oxoacyl-CoA + NADPH + H(+) (RHEA:48680)

Literature: PMID:12482854
